npr2 (ZFIN:ZDB-GENE-141030-2)
GO-CAM causal activity model. Organism: Danio rerio.

Annotated activities:
- npr2 acts causally upstream of or within cardiac muscle cell proliferation [PMID 24353062]